CPD-18684 (cpd36667) in ModelSEED biochemistry

formula C100H179O18R6, charge 0; SMILES *CCCCCCCCCCCCC[C@@H](*)C[C@@H](C)C[C@@H](C)C[C@@H](C)C(=O)O[C@H](CCCCCCCCCCCCC*c1ccc(O[C@@H]2O[C@@H](C)[C@H](O)[C@@H](O[C@@H]3O[C@@H](C)[C@H](O)[C@@H](O[C@@H]4O[C@@H](C)[C@@H](OC)[C@@H](O)[C@@H]4OC)[C@H]3O)[C@H]2OC)cc1)C[C@@H](CCCC[C@H](C)[C@@H](C*)OC)OC(=O)[C@H](C)C[C@H](C)C[C@H](C)C[C@H](*)CCCCCCCCCCCCC*

Synonyms: a [2,4-di-O-methyl-alpha-L-fucopyranosyl-(1->3)-alpha-L-rhamnopyranosyl-(1->3)-2-O-methyl-alpha-L-rhamnopyranosyl] dimycocerosyl phenol-phthiocerol

MetaCyc CPD-18684

Formed in:
- S-Adenosyl-L-methionine + CPD-18683 <=> S-Adenosyl-homocysteine + H+ + CPD-18684 (rxn41281, EC 2.1.1.M15)
Consumed in:
- S-Adenosyl-L-methionine + CPD-18684 <=> S-Adenosyl-homocysteine + H+ + CPD-18579 (rxn43093, EC 2.1.1.M16)